Regulatory mechanism of miR-630 in PC
miR-630 as a therapeutic target in pancreatic cancer stem cells: modulation of the PRKCI-Hedgehog signaling axis. Jun Zou, et al. Biol Direct. 2024;19(NA). PMC11555831, F8

The regulatory mechanism of miR-630 in PC. Overexpression of miR-630 inhibits the characteristics of PCSCs by inhibiting the activation of the PRKCI-mediated Hedgehog signaling pathway

Text mining of the figure suggests these Homo sapiens genes: DHH, IHH, SHH, PRKCI, MIR630, GNAO1, GNAI1, GNAI2, GNAI3, GNAT1, GNAT2, GNAT3, GNAZ, GNAS, GNAL, GNAQ, GNA11, GNA14, GNA15, GNA12, GNA13, GLI1, CREBBP, EIF4E, OPN1LW, PAG1, PCBP4
